# MSGN1 (mesogenin 1)

Organism: Homo sapiens
Source: CollecTRI2
Regulator class: DNA-binding transcription factor
Content: signed links from curated resources and from text mining of abstracts (ExTRI2); counts in brackets are statements of an increase or a decrease

Activated targets (1):
- HES7 (hes family bHLH transcription factor 7): ExTRI2; PMID 29895619
